Methostenol (cpd03041) in ModelSEED biochemistry

formula C28H48O, charge 0, mass 400.0; SMILES CC(C)CCCC(C)C1CCC2C3=CCC4[C@H](C)[C@@H](O)CC[C@]4(C)C3CC[C@@]21C; InChIKey LMYZQUNLYGJIHI-CEYCLBAKSA-N

Synonyms: 4alpha-Methyl-5alpha-cholesta-7-en-3beta-ol

KEGG C05111

Formed in:
- 4alpha-Methylcholesta-8-en-3beta-ol <=> Methostenol (rxn03192, EC 5.3.3.5)
Consumed in:
- 3 O2 + Methostenol => 4 H2O + 3 NADP + CO2 + Lathosterol (rxn03006, EC 1.1.1.170, 1.1.1.270)
- 3 NADPH + 3 O2 + 3 H+ + Methostenol => 4 H2O + 3 NADP + CO2 + Lathosterol (rxn06655, EC 1.1.1.170, 1.1.1.270)